Compound: 4'-Hydroxyflavanone
KEGG compound C19896

[Properties]
- Formula: C15H12O3
- Exact mass: 240.0786
- Mol weight: 240.254

[Reactions]
- S-Adenosyl-L-methionine + 4'-Hydroxyflavanone <=> S-Adenosyl-L-homocysteine + 4'-Methoxyflavanone (R09792, EC 2.1.1.231)

[Comment]
- Generic compound in reaction hierarchy
- 4'-Hydroxyflavanone (non-generic)

[Cross-references]
- PubChem: 135626362
